Riluzole
Rattus norvegicus, Comparative Toxicogenomics Database, MeSH D019782

Riluzole results in increased expression of protein:
- Slc1a2, Slc1a3 (PMID 22966415)
- Bcl2 (PMID 20885006)

Riluzole results in decreased phosphorylation of protein:
- Nefh, Nefm (PMID 19429076)
- Jun (PMID 10067977)

Riluzole results in increased expression of mRNA:
- Slc1a2, Slc1a3 (PMID 22966415)

Riluzole affects the localization of protein:
- Nefm (PMID 19429076)

Riluzole results in decreased expression of protein:
- Slc17a7 (PMID 17507170)

Interactions in context:
- Riluzole inhibits the reaction [manganese chloride results in decreased expression of and results in decreased activity of GLUL protein] (PMID 19615351)
- Riluzole inhibits the reaction [manganese chloride results in decreased expression of GLUL mRNA] (PMID 19615351)
- Riluzole inhibits the reaction [manganese chloride results in decreased expression of SLC1A2 mRNA] (PMID 19615351)
- Riluzole inhibits the reaction [manganese chloride results in decreased expression of SLC1A2 protein] (PMID 19615351)
- Riluzole inhibits the reaction [methylmercuric chloride results in decreased expression of and results in decreased activity of SLC1A2 protein] (PMID 22966415)
- Riluzole inhibits the reaction [methylmercuric chloride results in decreased expression of SLC1A2 mRNA] (PMID 22966415)
- Riluzole inhibits the reaction [manganese chloride results in decreased expression of SLC1A3 mRNA] (PMID 19615351)
- Riluzole inhibits the reaction [manganese chloride results in decreased expression of SLC1A3 protein] (PMID 19615351)
- Riluzole inhibits the reaction [methylmercuric chloride results in decreased expression of and results in decreased activity of SLC1A3 protein] (PMID 22966415)
- Riluzole inhibits the reaction [methylmercuric chloride results in decreased expression of SLC1A3 mRNA] (PMID 22966415)

Effects on cell and tissue processes:
- [Riluzole co-treated with Tetrodotoxin] results in decreased action potential initiation, in Cerebral Cortex, Neurons, Cells, Cultured (PMID 36375636)
- Riluzole results in decreased action potential initiation, in Cerebral Cortex, Neurons, Cells, Cultured (PMID 36375636)
- Riluzole inhibits the reaction [Morphine results in increased apoptotic process], in Spinal Cord (PMID 20885006)
- Riluzole results in decreased apoptotic process, in Retina (PMID 10067977)
- Riluzole results in increased axo-dendritic transport, in Cerebral Cortex, Neurons, Cells, Cultured (PMID 19429076)
- Riluzole inhibits the reaction [1-Methyl-4-phenylpyridinium results in increased cell death], in Mesencephalon, Neurons, Cells, Cultured (PMID 11080177)
- Riluzole inhibits the reaction [Oxygen results in increased cell population proliferation], in Endothelial Cells (PMID 16303979)
- [Riluzole co-treated with Tetrodotoxin] results in decreased chemical synaptic transmission, in Hypoglossal Nerve, Motor Neurons (PMID 8719800)
- Riluzole inhibits the reaction [methylmercuric chloride results in decreased glutathione biosynthetic process], in Cerebral Cortex (PMID 22966415)
- Riluzole results in decreased inhibitory postsynaptic potential, in Hypoglossal Nerve, Motor Neurons (PMID 8719800)
- Riluzole results in decreased MAPK cascade, in Cerebral Cortex, Neurons, Cells, Cultured (PMID 19429076)
- [Methylprednisolone co-treated with Riluzole] results in decreased membrane lipid catabolic process, in Spinal Cord, Synaptosomes (PMID 10869502)
- Riluzole inhibits the reaction [ferric chloride results in increased membrane lipid catabolic process], in Mesencephalon, Neurons, Cells, Cultured (PMID 11080177)
- Riluzole inhibits the reaction [Levodopa results in increased membrane lipid catabolic process], in Mesencephalon, Neurons, Cells, Cultured (PMID 11080177)
- Riluzole results in decreased monoatomic ion transport, in Ganglia, Spinal (PMID 21541342)
- Riluzole results in decreased monoatomic ion transport, in Brain Stem, Interneurons (PMID 8719800)
- Riluzole inhibits the reaction [methylmercuric chloride results in increased positive regulation of apoptotic process], in Liver (PMID 22966415)
- Riluzole results in increased positive regulation of L-glutamate import across plasma membrane, in Cerebral Cortex (PMID 22966415)
- Riluzole affects regulation of membrane potential, in Ganglia, Spinal (PMID 21541342)
- Riluzole affects regulation of synaptic activity, in Embryo, Mammalian, Spinal Cord (PMID 32410961)
- [[Riluzole co-treated with Methylprednisolone] results in decreased abundance of Reactive Oxygen Species] which results in decreased response to oxidative stress, in Spinal Cord, Synaptosomes, Mitochondria (PMID 10869502)
- Riluzole inhibits the reaction [Levodopa results in increased response to oxidative stress], in Mesencephalon, Neurons, Cells, Cultured (PMID 11080177)
- Riluzole inhibits the reaction [methylmercuric chloride results in increased response to oxidative stress], in Cerebral Cortex (PMID 22966415)
- [Riluzole results in decreased abundance of Reactive Oxygen Species] which results in decreased response to oxidative stress, in Spinal Cord, Synaptosomes, Mitochondria (PMID 10869502)
